A compound

## Properties
- Sequence: Leu Leu Gly Asp Phe Phe Arg Lys Ser Lys Glu Lys Ile Gly Lys Glu Phe Lys Arg Ile Val Gln Arg Ile Lys Asp Phe Leu Arg Asn Leu Val Pro Arg Thr Glu Ser
- Type: Peptide
- Organism: Homo sapiens

## Pathways
- Cationic antimicrobial peptide (CAMP) resistance (map01503)

## Classification
- Bioactive peptides > Others > Microbicidal and cytotoxic peptide

Name of this compound: LL-37
KEGG compound C18313
Also called: Cathelicidin LL-37

## Cross-references
- PubChem: 103061495
- ChEBI: 81664
